PICALM: pathway-derived functional interactions
Reactome functional interaction network. Organism: Homo sapiens.

PICALM is acted on by [expression control] CEBPB, EP300, FOXA2, GATA2, HDAC2, JUN, SP1, USF1, USF2.
PICALM is functionally linked, without direction, to [same complex, shared input] AAK1, ACTR2, ACTR3, AMPH, AP2A1, AP2A2, AP2B1, AP2M1, AP2S1, ARPC1A, ARPC2, ARPC3, ARPC4, ARPC5, BIN1, CLTA, CLTB, CLTC, CLTCL1, CTTN, DNAJC6, DNM2, EPS15, FCHO1, FCHO2, FNBP1, FNBP1L, GAK, GAPVD1, HIP1, HIP1R, HSPA8, ITSN1, NECAP1, OCRL, PACSIN2, PIK3C2A, RAB5A, REPS1, SGIP1, SH3GL2, SNX9, SYNJ1, SYNJ2, TRIP10, VAMP2, VAMP3, VAMP8, WASL.